Neuronal nicotinic acetylcholine receptor complex, alpha7-beta2
Organism: Mus musculus
Complex Portal accession: CPX-238
Also called: neuronal nicotinic cholinergic receptor complex, alpha7-beta2; ionotropic acetylcholine receptor complex; neuronal nicotinic acetylcholine-gated receptor complex; neuronal nicotinic acetylcholine-gated cation channel complex; neuronal nicotinic acetylcholine-gated receptor-channel complex; neuronal nicotinic acetylcholine-gated ion channel complex; neuronal acetylcholine receptor; alpha7-beta2
Assembly: Heteropentamer

A ligand-gated ion channel receptor complex that is sensitive to endogenous achetylcholine and exogenous agonists such as nicotine and alpha-bungarotoxin. Ligand binding causes a conformational change of the receptor resulting in the formation of a pore that is permeable to Na+ and/or Ca2+ (inward) and K+ (outward) thereby depolarising the neuron. Mediates fast, short-lived synaptic transmission of neurotransmitters but has lower activity than the alpha7 homopentamer. Found in the forebrain, hippocampus and cerebellum. Upregulated by pro-inflammatory cytokines, like TNF-alpha. Activity highly sensitive to beta-amyloid(1-42) peptides.

Properties: Pentamer with probable stoichiometry of 2:3. The alpha subunit always supplies the ‘plus’-side of the ligand binding interface and determines ligand affinity whilst any subunit can supply the ‘minus’-binding side which determines ligand selectivity. Has five ligand binding sides, one in each protomer interface. Each subunit has four transmembrane domains and the transmembrane domains 2 line the channel influencing channel conductance and ion selectivity. Signal sequences guide cotranslational assembly in the ER membrane. Palmitoylation of cysteine residues during assembly influence cell-specific expression on the plasma membrane. N-linked, NH2-terminal glycosylation is required for insertion into the plasma membrane. Phosphorylation of the cytoplasmic loop regulates assembly, expression and function. MW ~290 kD for pentamer.

Gene Ontology: acetylcholine binding (GO:0042166); nicotinic acetylcholine-gated receptor-channel complex (GO:0005892); membrane depolarization (GO:0051899); acetylcholine-gated cation channel activity (GO:0022848)

Components:
- Chrna7 processed chain (Neuronal acetylcholine receptor subunit alpha-7, UniProt P49582-PRO_0000000368)
- Chrnb2 processed chain (Neuronal acetylcholine receptor subunit beta-2, UniProt Q9ERK7-PRO_0000000380)

Ligands: acetylcholine (CHEBI:15355); nicotine (CHEBI:18723)
Evidence: physical interaction evidence used in manual assertion (ECO:0000353); intact:EBI-10769681
References: PMID 10353988, PMID 19481063, PMID 22039094, PMID 19126755, PMID 25460185